Organism: Burkholderia pseudomallei (strain K96243)

Sub-pathway: protein N(6)-(lipoyl)lysine from octanoyl-[acyl-carrier-protein]
Step 1 of 2: Octanoyltransferase, gene lipB (BPSL0413), UniProt Q63XX6, EC 2.3.1.181
  octanoyl-[ACP] + L-lysyl-[protein] = N(6)-octanoyl-L-lysyl-[protein] + holo-[ACP] + H(+) [RHEA:17665]
  Location: Cytoplasm
  Function: Catalyzes the transfer of endogenously produced octanoic acid from octanoyl-acyl-carrier-protein onto the lipoyl domains of lipoate-dependent enzymes. Lipoyl-ACP can also act as a substrate although octanoyl-ACP is likely to be the physiological substrate.
  Evidence for the pathway: by sequence model
Step 2 of 2: Lipoyl synthase, gene lipA (BPSL0414), UniProt Q9EYP3, EC 2.8.1.8
  [[Fe-S] cluster scaffold protein carrying a second [4Fe-4S](2+) cluster] + N(6)-octanoyl-L-lysyl-[protein] + 2 oxidized [2Fe-2S]-[ferredoxin] + 2 S-adenosyl-L-methionine + 4 H(+) = [[Fe-S] cluster scaffold protein] + N(6)-[(R)-dihydrolipoyl]-L-lysyl-[protein] + 4 Fe(3+) + 2 hydrogen sulfide + 2 5'-deoxyadenosine + 2 L-methionine + 2 reduced [2Fe-2S]-[ferredoxin] [RHEA:16585]
  Cofactors: [4Fe-4S] cluster
  Location: Cytoplasm
  Function: Catalyzes the radical-mediated insertion of two sulfur atoms into the C-6 and C-8 positions of the octanoyl moiety bound to the lipoyl domains of lipoate-dependent enzymes, thereby converting the octanoylated domains into lipoylated derivatives.
  Evidence for the pathway: by sequence model

Pathway: protein lipoylation via endogenous pathway (protein modification) in Burkholderia pseudomallei (strain K96243).
